Pathway figure: Hexosamine synthesis pathway
Paper: A Recent Achievement In the Discovery and Development of Novel Targets for the Treatment of Type-2 Diabetes Mellitus. Tafere Mulaw Belete. J Exp Pharmacol. 2020;12:1-15. PMC6959499, Figure 3
Automatic matches of the figure's words to Homo sapiens gene names (unchecked): GFPT1, WDTC1
